MNXR182772: TrnRxn_cpd30645

Reaction: pyridoxine hydrochloride (MNXM160688) [side 1] = pyridoxine hydrochloride (MNXM160688) [side 2]
Mass and charge balanced. Transport between compartments.
Compounds:
- pyridoxine hydrochloride (MNXM160688; chebi:30961), C8H12ClNO3, charge 0, SMILES CC1=NC=C(CO)C(CO)=C1O.Cl

The same reaction in each source database:
- ModelSEED rxn39165 (TrnRxn_cpd30645): Pyridoxine-HCl [inside] = Pyridoxine-HCl [outside]
